Protein-export protein SecB (secB, b3609, UniProt P0AG86)

Organism: Escherichia coli K-12 MG1655
General function: protein transport by the Sec complex
Specific function: One of the proteins required for the normal export of some preproteins out of the cell cytoplasm. It is a molecular chaperone that binds to a subset of precursor proteins, maintaining them in a translocation-competent state. It also specifically binds to its receptor SecA. Its substrates include AmpC, DegP, FhuA, FkpA, GBP, LamB, MalE (MBP), OmpA, OmpF, OmpT, OmpX, OppA, PhoE, TolB, TolC, YbgF, YcgK, YgiW and YncE.

Gene Ontology:
Function: cytosol; protein folding; protein targeting; protein tetramerization; protein transport; protein transport by the Sec complex; unfolded protein binding